Cowchock syndrome
KEGG disease H02344
Also called: X-linked Charcot-Marie-Tooth disease type 4
Category: Nervous system disease

Cowchock syndrome (CMTX4) is a slowly progressive X-linked recessive disorder with axonal neuropathy, deafness, and cognitive impairment. This syndrome is associated with a mutation in AIFM1, the gene encoding apoptosis-inducing factor.

## Genes
AIFM1 (apoptosis inducing factor mitochondria associated 1)

## Pathways
Apoptosis (hsa04210)
Necroptosis (hsa04217)

## Parent group
Charcot-Marie-Tooth disease

## Classification
Human diseases in ICD-11 classification > 08 Diseases of the nervous system > Disorders of nerve root, plexus or peripheral nerves > Hereditary neuropathy > 8C20  Hereditary motor and sensory neuropathy

## Cross-references
ICD-11: 8C20.Y
MeSH: C536450
OMIM: 310490

## References
Priest JM et al. A locus for axonal motor-sensory neuropathy with deafness and mental retardation maps to Xq24-q26. Genomics 29:409-12 (1995) PMID:8666389
Rinaldi C et al. Cowchock syndrome is associated with a mutation in apoptosis-inducing factor. Am J Hum Genet 91:1095-102 (2012) doi:10.1016/j.ajhg.2012.10.008
